Hh mediated multidrug resistance signaling pathways
Critical roles of Hedgehog signaling pathway in regulating the multidrug resistance of ovarian cancer. Ruixue Bi, et al. J Ovarian Res. 2026;19(NA). PMC13107841, F3

Hh mediated multidrug resistance signaling pathways. A GLI regulates the expression of Hh target genes, which is crucial for the maintenance of CSCs and chemoresistance. B GLI1 regulates HGF to down-regulate miR-199a-3p and enhance tumor resistance through the c-Met/PI3K/AKT signaling axis. In addition, HGF induced HSP27 phosphorylation through the p38-MAPK pathway to enhance tumor drug resistance. C GLI1 suppresses TUBB3 expression by directly binding to the GLI-binding site in the TUBB3 promoter region, leading to altered microtubule stability and reduced cellular sensitivity to microtubule-stabilizing agents. D GLI1 upregulates FANCD2 expression by directly binding to the GLI-binding site "GACCACCC" in the FANCD2 promoter region. The upregulated FANCD2 promotes tumor drug resistance. On the other hand, FANCD2 promotes tumor resistance to chemotherapeutic agents targeting DNA repair mechanisms by promoting HRR and inhibiting DSBs. E Rab23 can promote the expression of Shh and facilitate the nuclear localization of GLI1. As a transcription factor, GLI1 can increase the expression of ABCG2, enabling the tumor to pump out therapeutic drugs and reducing the accumulation of drugs within the cells. F GLI1 enhances the stemness of tumor cells by activating the expression of NANOG, while NANOG regulates the efflux of drugs by influencing the ABCB1/MDR-1 gene. G The elevated level of PGE2 in the tumor microenvironment will activate the integrin β1 on the cell surface, and through the activation of GLI1, it will regulate BMI-1, ultimately enhancing the stemness and drug resistance of OC cells

Candidate Homo sapiens genes, from OCR of the figure and alias matching: SHH, SMO, RAB23, HGF, NANOG, TUBB3, FANCD2, SUFU, ABCB1, BMI1, ABCG2
